MNXR138550: Lipase

Reaction: 2-Acylglycerol (MNXM734331) + Rtotal c (MNXM739608) = Diacylglycerol (homo sapiens) (MNXM738565) + H2O (WATER)
Not balanced or not checked.

The same reaction in each source database:
- BiGG LPS2 (Lipase): H+ + Rtotal c + Monoacylglycerol 2 (homo sapiens) = H2O H2O + Diacylglycerol (homo sapiens)
- BiGG LPS2e (Lipase, extracellular): H+ + Rtotal c + Monoacylglycerol 2 (homo sapiens) = H2O H2O + Diacylglycerol (homo sapiens)
